Ethirimol
KEGG compound C18828

Properties
  Formula: C11H19N3O
  Exact mass: 209.1528
  Mol weight: 209.2881

Classification
  Pesticides > Obsolete pesticides > Fungicides > Pyrimidine fungicides

Cross-references
  CAS: 23947-60-6
  PubChem: 124489502
  ChEBI: 81989
